EC 3.1.4.39: alkylglycerophosphoethanolamine phosphodiesterase (BRENDA) (part 2 of 10)
Reaction: 1-alkyl-sn-glycero-3-phosphoethanolamine + H2O = 1-alkyl-sn-glycerol 3-phosphate + ethanolamine

Substrates and products:
- There are no major differences in the respective specificities of the various isoforms, main substrate is lauroyl lysophosphatidylcholine; Mus musculus, Homo sapiens [Giganti 2008]
- There are no major differences in the respective specificities of the various isoforms, main substrate is lauroyl-lysophosphatidylcholine; Homo sapiens, Mus musculus [Giganti 2008]
- assay development devised to quantify 4-nitrophenol from hydrolysis of chromogenic substrate by serum lysoPLD without tedious lipid extraction procedures; Homo sapiens [Ueda 2010]
- lysophospholipase D generates lysophosphatidic acid from lysophosphatidylcholine; Homo sapiens [Inoue 2011]
- no hydrolysis of 1-acyl-2-lyso-sn-glycero-3-phosphoethanolamine or 1-acyl-2-lyso-sn-glycero-3-phosphocholine; Rattus norvegicus [Wykle 1980]
- no major differences in the respective specificities of the various isoforms, main substrate is lauroyl lysophosphatidylcholine; Mus musculus [Giganti 2008]
- poor substrate: glycerophospho-N-palmitoylethanolamine; Mus musculus, Homo sapiens [Rahman 2016]
- reaction mechanism of NBD-LPC hydrolysis, overview. Artificial substrates FS-3 and pNP-TMP are used for kinetic studies, overview; Homo sapiens [Saunders 2011]
- the enzyme can produce bioactive lysophosphatidic acid from diverse lysophospholipid substrates, particularly lysophosphatidylcholine, the most abundant lysophospholipid in the circulation, but also from lysophosphatidylserine and lysophosphatidylethanolamine. It does not discriminate between phospholipid headgroups; Rattus norvegicus [Hausmann 2013]
- the enzyme is active on 16:0, 18:1 and 18:2-lysophosphatidylcholine, it also hydrolyzes three lysophosphatidylcholine subclasses in the following order: 16:0-acyl-lysophosphatidylcholine > 16:0-alkyl-lysophosphatidylcholine > 16:0-rich alkenyl-lysophosphatidylcholine, substrate specificity, overview; Oryctolagus cuniculus [Tokumura 2012]
- the enzyme shows slight activity with sphingomyelin, but no activity with phosphatidylcholine; Hemiscorpius lepturus [Borchani 2013]
- the microsomal enzymes prefer alkyl-lysophospholipids, the extracellular enzyme prefer acyl-phospholipids, but can use alkyl-lysophospholipids; Rattus norvegicus [Xie 2004]
- the plasma enzyme hydrolyzes acyl-, alkyl- and alkenyl-lysophophatidylcholines; Homo sapiens [Xie 2004]
- the recombinant enzyme promotes MDA-MB-231 breast cancer cell and mouse aortic vascular smooth muscle cell migration in lysophosphatidic acid-dependent and -independent ways. The enzyme also shows nucleotide phosphodiesterase activity with nucleotide derivative 4-nitrophenyl-TMP as a substrate; Homo sapiens [Wu 2014]
- when recombinant ATX is incubated with ysophosphatidylcholine in the presence of methanol, both lysophosphatidylmethanol and lysophosphatidic acid are produced with a ratio of 1:10, showing that ATX has transphosphatidylation activity in addition to its lysophospholipase D activity; Mus musculus [Endo 2009]
- 1-alkyl-sn-glycero-3-phospho-L-serine + H2O -> 1-alkyl-sn-glycerol 3-phosphate + L-serine; Rattus norvegicus [Hausmann 2013]
- 1-alkyl-sn-glycero-3-phosphocholine + H2O -> 1-alkyl-sn-glycero-3-phosphate + choline; Rattus norvegicus [Xie 2004]
- 1-alkyl-sn-glycero-3-phosphocholine + H2O -> 1-alkyl-sn-glycerol 3-phosphate + choline; Rattus norvegicus, Oryctolagus cuniculus [Hausmann 2013, Tokumura 2012]
- 1-alkyl-sn-glycero-3-phosphoethanolamine + H2O -> 1-alkyl-sn-glycero-3-phosphate + ethanolamine; Rattus norvegicus [Tokumura 1986, Wykle 1991]
- 1-alkyl-sn-glycero-3-phosphoethanolamine + H2O -> 1-alkyl-sn-glycerol 3-phosphate + ethanolamine; Mus musculus, Mus musculus C57BL/6, Rattus norvegicus [Tsuboi 2011, Hausmann 2013]
- 1-heptadecanoyl-sn-glycero-3-phosphocholine + H2O -> 1-heptadecanoyl-sn-glycerol 3-phosphate + choline; Rattus norvegicus, Rattus norvegicus Wistar [Ino 2012]
- 1-linoleoyl-2-lyso-glycerophoshorylcholine + H2O -> 1-linoleoyl-sn-glycerol-3-phosphate + choline; Rattus norvegicus [Sugimoto 2006]
- 1-linoleoyl-sn-glycero-3-phosphocholine + H2O -> 1-linoleoyl-sn-glycerol 3-phosphate + choline; Rattus norvegicus, Rattus norvegicus Wistar [Ino 2012]
- 1-myristoyl-lysophosphatidylcholine + H2O -> 1-myristoyl-sn-gycerol-3-phosphate + choline; Danio rerio [Kise 2019]
- 1-O-alkyl-2-lyso-sn-glycero-3-phosphocholine + H2O -> 1-O-alkyl-2-lyso-sn-glycero-3-phosphate + choline; Rattus norvegicus [Wykle 1991]
- 1-O-alkyl-2-lyso-sn-glycero-3-phosphoethanolamine + H2O -> 1-O-alkyl-2-lyso-sn-glycero-3-phosphate + ethanolamine (the microsomal enzyme; product: the microsomal enzyme); Rattus norvegicus [Xie 2004]
- 1-O-alkyl-sn-glycero-3-phosphocholine + H2O -> 1-O-alkyl-sn-glycerol 3-phosphate + choline (i.e. lyso-platelet-activating factor); Mus musculus [Ohshima 2015]
- 1-O-hexadecyl-2-lyso-glycerophosphorylcholine + H2O -> 1-O-hexadecyl-sn-glycerol-3-phosphate + choline (lysoPAF (alkyl-lysophosphatidylcholine), lysoPLD shows higher activity towards lysoPAF); Rattus norvegicus [Sugimoto 2006]
- 1-O-hexadecyl-2-lyso-sn-glycero-3-phosphocholine + H2O -> 1-O-hexadecyl-2-lyso-sn-glycero-3-phosphate + choline; Rattus norvegicus, Oryctolagus cuniculus [Fernandez-Gallardo 1988, Kawasaki 1987, Tokumura 1986, Wykle 1980, Wykle 1977, Wykle 1974, Tokumura 1999, Furukawa 1995, Wykle 1991]
- 1-O-hexadecyl-2-lyso-sn-glycero-3-phosphoethanolamine + H2O -> 1-O-hexadecyl-2-lyso-sn-glycero-3-phosphate + ethanolamine; Rattus norvegicus [Wykle 1980, Wykle 1977, Wykle 1974, Wykle 1991]
- 1-O-octadecyl-2-lyso-sn-glycero-3-phosphocholine + H2O -> 1-O-octadecyl-2-lyso-sn-glycero-3-phosphate + choline; Rattus norvegicus [Tokumura 1999]
- 1-palmitoyl-2-lyso-glycerophoshorylcholine + H2O -> 1-palmitoyl-sn-glycerol-3-phosphate + choline; Rattus norvegicus [Sugimoto 2006]
- 1-palmitoyl-sn-glycero-3-phosphocholine + H2O -> 1-palmitoyl-sn-glycerol 3-phosphate + choline; Rattus norvegicus, Rattus norvegicus Wistar [Ino 2012]
- 1-stearoyl-2-lyso-glycerophoshorylcholine + H2O -> 1-stearoyl-sn-glycerol-3-phosphate + choline; Rattus norvegicus [Sugimoto 2006]
- 4-nitrophenyl thymidine 5'-phosphate + H2O -> 4-nitrophenol + thymidine 5'-phosphate; Streptomyces chromofuscus [van Meeteren 2005]
- 4-nitrophenyl-TMP + H2O -> 4-nitrophenol + TMP; Rattus norvegicus [Jansen 2009b]
- 4-nitrophenyl-TMP + H2O -> ?; Homo sapiens [Hoeglund 2010a, Koh 2009]
- 5-[[(23R)-33-(4-[[4-(dimethylamino)phenyl]diazenyl]phenyl)-20,23-dihydroxy-20-oxido-15,33-dioxo-3,6,9,12,19,21,25-heptaoxa-16,32-diaza-20-phosphatritriacont-1-yl]carbamoyl]-2-(6-hydroxy-3-oxo-3H-xanthen-9-yl)benzoic acid + H2O -> ? (fluorogenic substrate analogue for lysophosphatidylcholine); Homo sapiens [Ferguson 2006]
- [(2R)-26-(4-[(Z)-[4-(dimethylamino)phenyl]diazenyl]phenyl)-2,5-dihydroxy-5-oxido-10,26-dioxo-4,6,13,16,19,22-hexaoxa-9,25-diaza-5-phosphahexacos-1-yl 6-[(5-[5-[(3,5-dimethyl-2H-pyrrol-2-ylidene-kN)methyl]-1H-pyrrol-2-yl-kappaN]pentanoyl)amino]hexanoatato](difluoro)boron + H2O -> ? (fluorogenic substrate analogue for lysophosphatidylcholine); Homo sapiens [Ferguson 2006]
- [5-[[(23S)-33-(4-[(E)-[4-(dimethylamino)phenyl]diazenyl]phenyl)-20,23-dihydroxy-20-oxido-15,26,33-trioxo-3,6,9,12,19,21,25-heptaoxa-16,32-diaza-20-phosphatritriacont-1-yl]carbamoyl]-2-(6-hydroxy-3-oxo-3H-xanthen-9-yl)phenyl]acetic acid + H2O -> ? (second-generation fluorogenic autotaxin/lysoPLD substrate. The molecule consists of an ethanoamido head group linked to a dabcyl quencher via the amino group. The hydroxyl group of the head group is conjugated to fluorescein via a phosphodiester bond and a polyethylene glycol linker. [5-[[(23S)-33-(4-[(E)-[4-(dimethylamino)phenyl]diazenyl]phenyl)-20,23-dihydroxy-20-oxido-15,26,33-trioxo-3,6,9,12,19,21,25-heptaoxa-16,32-diaza-20-phosphatritriacont-1-yl]carbamoyl]-2-(6-hydroxy-3-oxo-3H-xanthen-9-yl)phenyl]acetic acid is therefore a more lipid-like substrate than coumarin-phosphate-fluorescein); Mammalia [Morris 2007]
- arachidoyl-lysophosphatidylcholine + H2O -> 1-arachidoyl-sn-gycerol-3-phosphate + choline; Mus musculus, Homo sapiens [Giganti 2008]
- behenoyl-lysophosphatidylcholine + H2O -> 1-behenoyl-sn-gycerol-3-phosphate + choline; Mus musculus, Homo sapiens [Giganti 2008]
- bis(4-nitrophenyl)phosphate + H2O -> ?; Mus musculus [Albers 2010]
- bis(para-nitrophenyl)phosphate + H2O -> ?; Streptomyces chromofuscus [van Meeteren 2005]
- caproyl-lysophosphatidylcholine + H2O -> 1-hexanoyl-sn-gycerol-3-phosphate + choline; Mus musculus [Giganti 2008]
- capryl-lysophosphatidylcholine + H2O -> 1-decanoyl-sn-gycerol-3-phosphate + choline; Mus musculus [Giganti 2008]
- caprylyl-lysophosphatidylcholine + H2O -> 1-octanoyl-sn-gycerol-3-phosphate + choline; Mus musculus [Giganti 2008]
- Catalytic ability of ATX for p-nitrophenyl thymidine 5'-monophosphate and adenosine triphosphate hydrolysis are low compared with nucleotide pyrophosphatases-1/phosphodiesterases; products: (not stated); Homo sapiens [Haga 2008]
- coumarin-phosphate-fluorescein + H2O -> ?; Mammalia [Morris 2007]
- CPF4 + H2O -> ? (bis-pNPP-derived probe, in which both phenyl moieties are linked to coumarin and fluorescein, respectively); Streptomyces chromofuscus [van Meeteren 2005]
- CPF4 + H2O -> ? (fluorescence resonance energy transfer substrate derived from bis-p-nitrophenyl phosphate); Homo sapiens [Ferguson 2006]
- CPF4 + H2O -> ? (i.e. 5-([4-[(4-[[(6-chloro-7-hydroxy-2-oxo-2H-chromen-4-yl)acetyl]amino]phenoxy)(hydroxy)phosphoryl]phenyl]carbamoyl)-2-(6-hydroxy-3-oxo-3H-xanthen-9-yl)benzoic acid, fluorescence resonance energy transfer substrate derived from bis-p-nitrophenyl phosphate); Homo sapiens [Ferguson 2006]
- decanoyl-lysophosphatidylcholine + H2O -> 1-decanoyl-sn-gycerol-3-phosphate + choline; Homo sapiens, Mus musculus [Giganti 2008]
- FS-2 + H2O -> ? (fluorogenic substrate analogue for lysophosphatidylcholine); Homo sapiens [Ferguson 2006]
- FS-3 + H2O -> 2-(6-hydroxy-3-oxo-9a,10a-dihydro-3H-xanthen-9-yl)-5-[(18-hydroxy-15-oxo-3,6,9,12-tetraoxa-16-azaoctadec-1-yl)carbamoyl]benzoic acid + (2R)-2-hydroxy-3-(phosphonooxy)propyl 6-[(4-[(E)-[4-(dimethylamino)phenyl]diazenyl]benzoyl)amino]hexanoate (fluorogenic lysoPLD substrate); Homo sapiens [Hoeglund 2010a, Hoeglund 2010b, Koh 2009]
- FS-3 + H2O -> ?; Mus musculus [Fotopoulou 2010]
- FS-3 + H2O -> ? (fluorogenic substrate analogue for lysophosphatidylcholine); Homo sapiens [Ferguson 2006]
- hexanoyl-lysophosphatidylcholine + H2O -> 1-hexanoyl-sn-gycerol-3-phosphate + choline; Homo sapiens, Mus musculus [Giganti 2008]
- lauroyl-lysophosphatidylcholine + H2O -> 1-lauroyl-sn-gycerol-3-phosphate + choline; Mus musculus, Homo sapiens [Giganti 2008]
- lyso-phosphatidylcholine + H2O -> lyso-phosphatidic acid + choline (product: central in some key metabolic deregulations); Mus musculus [Ferry 2007]
- lysophosphatidyl choline + H2O -> lysophosphatidic acid + choline; Homo sapiens, Mus musculus [Haga 2008, Tsuboi 2015]
- lysophosphatidyl choline + H2O -> lysophosphatidic acid + choline (best substrate, reaction of EC 3.1.4.5); Mus musculus, Homo sapiens [Rahman 2016]
- lysophosphatidyl choline + H2O various concentration of lysophosphatidyl choline with or without 2.5 pM of hATX S48 are exposed to HT-1080 cells and motile area is analyzed; products: lysophosphatidic acid + choline; Homo sapiens [Haga 2008]
- lysophosphatidyl ethanolamine + H2O -> lysophosphatidic acid + ethanolamine; Mus musculus [Tsuboi 2015]
- lysophosphatidylcholine + H2O -> lysophosphatic acid + choline (LPC, purified enzyme hydrolyzes saturated forms of lysophosphatidylcholine more robustly than unsaturated forms); Rattus norvegicus [Sugimoto 2006]
- lysophosphatidylcholine + H2O -> lysophosphatidic acid + choline; Homo sapiens, Rattus norvegicus, Mus musculus, Streptomyces chromofuscus [Ward 1988, Kishi 2006, Tanaka 2004, Koike 2006, Kehlen 2004, Hama 2004, van Meeteren 2005, Jansen 2005, Clair 2005a, Ferguson 2006, Clair 2005b, van Meeteren 2006, Wakelam 2008, Li 2009, Hoeglund 2010a, Jansen 2009a, Endo 2009, Jansen 2009b, Hoeglund 2010b, Im 2010, David 2010, Albers 2010, Block 2010, Ohshima 2015]
- lysophosphatidylcholine + H2O -> lysophosphatidic acid + choline (albumin-bound lipid); Homo sapiens [Song 2005]
- lysophosphatidylcholine + H2O -> lysophosphatidic acid + choline (product: Hydrolysis of lysophospholipids by the secreted plasma protein autotaxin/lysophospholipase D (lysoPLD) is a major mechanism for generation of lysophosphatidic acid in the blood); Mammalia [Morris 2007]
- lysophosphatidylcholine + H2O -> lysophosphatidic acid + choline (product: LPA, lysophosphatidic acid is a bioactive lysophospholipid present in circulating blood); Mus musculus [Tanaka 2006]
- lysophosphatidylcholine + H2O -> lysophosphatidic acid + choline (radiolabeled substrate); Homo sapiens [Tokumura 2009]
- lysophosphatidylcholine + H2O -> lysophosphatidic acid + choline (radiolabeled substrate and fluorogenic substrate FS-3); Homo sapiens [van Meeteren 2008, Pamuklar 2009]
- lysophosphatidylcholine 16:0 + H2O -> ?; Homo sapiens [Koh 2009]
- lysophosphatidylcholine 18:0 + H2O -> ?; Homo sapiens [Koh 2009]
- lysophosphatidylcholine 18:1 + H2O -> ?; Homo sapiens [Koh 2009]
- myristoyl-lysophosphatidylcholine + H2O -> 1-myristoyl-sn-gycerol-3-phosphate + choline; Mus musculus, Homo sapiens [Giganti 2008]
- N-arachidonoyl-lysophosphatidylethanolamine + H2O -> lysophosphatidic acid + N-arachidonoyl-ethanolamine; Mus musculus [Rahman 2016]
- N-arachidonoyllysophosphatidylethanolamine + H2O -> lysophosphatidic acid + N-arachidonoylethanolamine; Homo sapiens [Rahman 2016]
- N-oleoyl-lysophosphatidylethanolamine + H2O -> lysophosphatidic acid + N-oleoyl-ethanolamine; Mus musculus [Rahman 2016]
- N-oleoyllysophosphatidylethanolamine + H2O -> lysophosphatidic acid + N-oleoylethanolamine; Homo sapiens [Rahman 2016]
- N-palmitoyl-lysophosphatidylethanolamine + H2O -> lysophosphatidic acid + N-palmitoyl-ethanolamine; Mus musculus [Rahman 2016]
- N-palmitoyl-lysoplasmenylethanolamine + H2O -> lysoplasmenic acid + N-palmitoyl-ethanolamine; Mus musculus [Rahman 2016]
- N-palmitoyllysophosphatidylethanolamine + H2O -> lysophosphatidic acid + N-palmitoylethanolamine; Mus musculus, Homo sapiens [Tsuboi 2015, Rahman 2016]
- N-palmitoyllysoplasmenylethanolamine + H2O -> lysoplasmenic acid + N-palmitoylethanolamine; Homo sapiens [Rahman 2016]
- octanoyl-lysophosphatidylcholine + H2O -> 1-octanoyl-sn-gycerol-3-phosphate + choline; Homo sapiens, Mus musculus [Giganti 2008]
- oleoyl-lysophosphatidylcholine + H2O -> 1-oleoyl-sn-gycerol 3-phosphate + choline; Mus musculus, Homo sapiens [Giganti 2008]
- p-nitrophenyl phenylphosphate + H2O -> p-nitrophenol + phenylphosphate; Mus musculus [Giganti 2008]
- p-nitrophenyl thymidine 5'-monophosphate + H2O -> ?; Homo sapiens [van Meeteren 2008]
- palmitoyl-lysophosphatidylcholine + H2O -> 1-palmitoyl-sn-gycerol-3-phosphate + choline; Mus musculus, Homo sapiens [Giganti 2008]
- platelet-activating factor + H2O -> ? + choline (PAF, same extent as palmityl-lysophosphatidylcholine); Rattus norvegicus [Sugimoto 2006]
- sphingosylphosphorylcholine + H2O -> sphingosine 1-phosphate + choline (Whereas lysoPC is present in the blood at concentrations well in excess of the measured Km of autotaxin/lysoPLD for this substrate, levels of SPC are considerably lower, suggesting that this may not be a relevant substrate in vivo; product: bioactive lipid with a spectrum of signaling activities broadly similar to those of lysophosphatidic acid); Mammalia [Morris 2007]
- sphingosylphosphorylcholine + H2O -> sphingosine 1-phosphate + choline (product: bioactive lysophospholipid, in vitro); Mus musculus [Tanaka 2006]
- sphingosylphosphorylcholine + H2O -> sphingosine-1-phosphate + choline; Rattus norvegicus [Jansen 2005]
- stearoyl-lysophosphatidylcholine + H2O -> 1-stearoyl-sn-gycerol-3-phosphate + choline; Mus musculus, Homo sapiens [Giganti 2008]

Metals and ions:
- no effect on enzyme activity by Ba2+, Mg2+, Ca2+, and Ni2+; Oryctolagus cuniculus [Tokumura 2012]
- the catalytic domain shows a characteristic bimetallic active site; Mus musculus, Homo sapiens, Streptomyces chromofuscus, Loxosceles sp. [Perrakis 2014]
- Ca2+; Oryctolagus cuniculus [Xie 2004]
- Ca2+ (5 mM required for activity); Oryctolagus cuniculus [Kawasaki 1987]
- Ca2+ (activates, dependent on); Hemiscorpius lepturus [Borchani 2013]
- Ca2+ (check the sensitivity to metals for the human and murine isoforms, concentrations ranging from 0.1 to 1000 mM); Mus musculus, Homo sapiens [Giganti 2008]
- Ca2+ (microsomal enzyme); Rattus norvegicus [Xie 2004]
- Ca2+ (required); Homo sapiens [Zhao 2011]
- Ca2+ (stimulated by micromolar concentrations of Ca2+); Mus musculus, Homo sapiens [Rahman 2016]
- Ca2+ similar stimulation of LysoPLD activity by addition of Ca2+ and Mg2+ occurs. Mg2+ or Ca2+ may act to stabilize the structure of ATX or shield the electric charge of the substrate; Homo sapiens [Haga 2008]
- Co2+ (activates); Oryctolagus cuniculus [Tokumura 2012]
- Co2+ (check the sensitivity to metals for the human and murine isoforms, concentrations ranging from 0.1 to 1000 mM); Mus musculus, Homo sapiens [Giganti 2008]
- Co2+ (extracellular enzyme); Rattus norvegicus [Xie 2004]
- Co2+ (lysoPLD activity is increased when Co2+ is added. Addition of Zn2+, Mn2+, Ni2+, or Co2+ to diluted egg white alters preference patterns of lysoPLD toward choline-containing substrates); Gallus gallus [Morishige 2007]
- Co2+ (purified enzyme is incubated with Co2+. LysoPLD activity in serum is more sensitive to Co2+); Rattus norvegicus [Sugimoto 2006]
- Co2+ activity of hATX S48 protein is significantly stimulated by addition of Co2+; Homo sapiens [Haga 2008]
- KSCN (200 mM, 37% increase of activity); Rattus norvegicus [Wykle 1977]
- Mg2+; Rattus norvegicus [Fernandez-Gallardo 1988, Wykle 1977, Wykle 1974]
- Mg2+ (activates, dependent on); Hemiscorpius lepturus [Borchani 2013]
- Mg2+ (check the sensitivity to metals for the human and murine isoforms, concentrations ranging from 0.1 to 1000 mM); Mus musculus, Homo sapiens [Giganti 2008]
- Mg2+ (low effect in rabbit kidney); Oryctolagus cuniculus [Xie 2004]
- Mg2+ (microsomal enzyme); Rattus norvegicus [Xie 2004]
- Mg2+ (required); Homo sapiens, Rattus norvegicus, Mus musculus, Danio rerio [Zhao 2011, Aoyama 2011, Tsuboi 2011, Kawaguchi 2013]
- Mg2+ (the purified enzyme is incubated with Mg2+. Purified enzyme is more sensitive to Mg2+ than to Co2+. Enzyme activity requires Mg2+); Rattus norvegicus [Sugimoto 2006]
- Mg2+ similar stimulation of LysoPLD activity by addition of Ca2+ and Mg2+ occurs. Mg2+ or Ca2+ may act to stabilize the structure of ATX or shield the electric charge of the substrate; Homo sapiens [Haga 2008]
- Mn2+ (check the sensitivity to metals for the human and murine isoforms, concentrations ranging from 0.1 to 1000 mM); Mus musculus, Homo sapiens [Giganti 2008]
- Mn2+ (extracellular enzyme); Rattus norvegicus [Xie 2004]
- Mn2+ (required for cell surface/intergrin binding); Homo sapiens [Wu 2014]
- Mn2+ (the purified enzyme is incubated with Mn2+); Rattus norvegicus [Sugimoto 2006]
- Na3VO4 (enzyme activity requires Na3VO4, not necessary after purification); Rattus norvegicus [Sugimoto 2006]
- NaCl (200 mM, 37% increase of activity); Rattus norvegicus [Wykle 1977]
- Ni2+ (check the sensitivity to metals for the human and murine isoforms, concentrations ranging from 0.1 to 1000 mM); Mus musculus, Homo sapiens [Giganti 2008]
- Ni2+ (extracellular enzyme); Rattus norvegicus [Xie 2004]
- Ni2+ Mg2+-ATP treated sample is applied to the Ni2+ charged chelating sepharose. Most effective affinity chelating metal; Homo sapiens [Haga 2008]
- Zn2+ (activates); Hemiscorpius lepturus [Borchani 2013]
- Zn2+ (check the sensitivity to metals for the human and murine isoforms, concentrations ranging from 0.1 to 1000 mM); Mus musculus, Homo sapiens [Giganti 2008]
- Zn2+ (enzyme-bound, required); Danio rerio, Mus musculus [Kawaguchi 2013]
- Zn2+ (extracellular enzyme); Rattus norvegicus [Xie 2004]
- Zn2+ (required, active site bound); Rattus norvegicus [Hausmann 2011]
- Zn2+ (two catalytic zinc ions in the active site); Homo sapiens [Saunders 2011]
- Zn2+ required; Mus musculus [Nishimasu 2011]

References:
[Ward 1988] Ward, W.H.J.; Fersht, A.R. Asymmetry of tyrosyl-tRNA synthetase in solution (1988), Biochemistry, 27, 1041-1049.
[Fernandez-Gallardo 1988] Fernandez-Gallardo, S.; Gijon, M.A.; Gracia, M.D.C.; Cano, E.; Sanchez Crespo, M. Biosynthesis of platelet-activating factor in glandular gastric mucosa. Evidence for the involvement of the de novo pathway and modulation by fatty acids (1988), Biochem. J., 254, 707-714.
[Kawasaki 1987] Kawasaki, T.; Snyder, F. The metabolism of lyso-platelet-activating factor (1-O-alkyl-2-lyso-sn-glycero-3-phosphocholine) by a calcium-dependent lysophospholipase D in rabbit kidney medulla (1987), Biochim. Biophys. Acta, 920, 85-93.
[Tokumura 1986] Tokumura, A.; Harada, K.; Fukazawa, K.; Tsukatani, H. Involvement of lysophospholipase D in the production of lysophosphatidic acid in rat plasma (1986), Biochim. Biophys. Acta, 875, 31-38.
[Wykle 1980] Wykle, R.L.; Kraemer, W.F.; Schremmer, J.M. Specificity of lysophospholipase D (1980), Biochim. Biophys. Acta, 619, 58-67.
[Wykle 1977] Wykle, R.L.; Kraemer, W.F.; Schremmer, J.M. Studies of lysophospholipase D of rat liver and other tissues (1977), Arch. Biochem. Biophys., 184, 149-155.
[Wykle 1974] Wykle, R.L.; Schremmer, J.M. A lysophospholipase D pathway in the metabolism of ether-linked lipids in brain microsomes (1974), J. Biol. Chem., 249, 1742-1746.
[Tokumura 1999] Tokumura, A.; Nishioka, Y.; Yoshimoto, O.; Shinomiya, J.; Fukazawa, K. Substrate specificity of lysophospholipase D which produces bioactive lysophosphatidic acids in rat plasma (1999), Biochim. Biophys. Acta, 1437, 235-245.
[Furukawa 1995] Furukawa, M.; Muguruma, k.; Frenkel, R.A.; Johnston, J.M. Metabolic fate of platelet-activating factor in the rat enterocyte: the role of a specifiv lysophospholipase D (1995), Arch. Biochem. Biophys., 319, 274-280.
[Wykle 1991] Wykle, L.; Strum, J.C. Lysophospholipase D (1991), Methods Enzymol., 197, 583-590.
[Xie 2004] Xie, Y.; Meier, K.E. Lysophospholipase D and its role in LPA production (2004), Cell. Signal., 16, 975-981.
[Kishi 2006] Kishi, Y.; Okudaira, S.; Kishi, M.; Hama, K.; Shida, D.; Kitayama, J.; Yamori, T.; Aoki, J.; Fujimaki, T.; Arai, H. Autotaxin is overexpressed in glioblastoma multiforme and contributes to cell motility of glioblastoma by converting lysophosphatidylcoholine to lysophosphatidic acid (2006), J. Biol. Chem., 281, 17492-17500.
[Song 2005] Song, J.; Clair, T.; Noh, J.H.; Eun, J.W.; Ryu, S.Y.; Lee, S.N.; Ahn, Y.M.; Kim, S.Y.; Lee, S.H.; Park, W.S.; Yoo, N.J.; Lee, J.Y.; Nam, S.W. Autotaxin (lysoPLD/NPP2) protects fibroblasts from apoptosis through its enzymatic product, lysophosphatidic acid, utilizing albumin-bound substrate (2005), Biochem. Biophys. Res. Commun., 337, 967-975.
[Tanaka 2004] Tanaka, M.; Kishi, Y.; Takanezawa, Y.; Kakehi, Y.; Aoki, J.; Arai, H. Prostatic acid phosphatase degrades lysophosphatidic acid in seminal plasma (2004), FEBS Lett., 571, 197-204.
[Koike 2006] Koike, S.; Keino-Masu, K.; Ohto, T.; Masu, M. The N-terminal hydrophobic sequence of autotaxin (ENPP2) functions as a signal peptide (2006), Genes Cells, 11, 133-142.
[Kehlen 2004] Kehlen, A.; Englert, N.; Seifert, A.; Klonisch, T.; Dralle, H.; Langner, J.; Hoang-Vu, C. Expression, regulation and function of autotaxin in thyroid carcinomas (2004), Int. J. Cancer, 109, 833-838.
[Hama 2004] Hama, K.; Aoki, J.; Fukaya, M.; Kishi, Y.; Sakai, T.; Suzuki, R.; Ohta, H.; Yamori, T.; Watanabe, M.; Chun, J.; Arai, H. Lysophosphatidic acid and autotaxin stimulate cell motility of neoplastic and non-neoplastic cells through LPA1 (2004), J. Biol. Chem., 279, 17634-17639.
[van Meeteren 2005] van Meeteren, L.A.; Ruurs, P.; Christodoulou, E.; Goding, J.W.; Takakusa, H.; Kikuchi, K.; Perrakis, A.; Nagano, T.; Moolenaar, W.H. Inhibition of autotaxin by lysophosphatidic acid and sphingosine 1-phosphate (2005), J. Biol. Chem., 280, 21155-21161.
[Jansen 2005] Jansen, S.; Stefan, C.; Creemers, J.W.; Waelkens, E.; Van Eynde, A.; Stalmans, W.; Bollen, M. Proteolytic maturation and activation of autotaxin (NPP2), a secreted metastasis-enhancing lysophospholipase D (2005), J. Cell Sci., 118, 3081-3089.
[Clair 2005a] Clair, T.; Koh, E.; Ptaszynska, M.; Bandle, R.W.; Liotta, L.A.; Schiffmann, E.; Stracke, M.L. L-histidine inhibits production of lysophosphatidic acid by the tumor-associated cytokine, autotaxin (2005), Lipids Health Dis., 4, DOI:10.1186/1476-511X-4-5.
[Ferguson 2006] Ferguson, C.G.; Bigman, C.S.; Richardson, R.D.; van Meeteren, L.A.; Moolenaar, W.H.; Prestwich, G.D. Fluorogenic phospholipid substrate to detect lysophospholipase D/autotaxin activity (2006), Org. Lett., 8, 2023-2026.
[Clair 2005b] Clair, T.; Koh, E.; Ptaszynska, M.; Bandle, R.W.; Liotta, L.A.; Schiffmann, E.; Stracke, M.L. L-histidine inhibits production of lysophosphatidic acid by the tumor-associated cytokine, autotaxin (2005), Lipids Health Dis., 4, 5-5.
[Sugimoto 2006] Sugimoto, S.; Sugimoto, H.; Aoyama, C.; Aso, C.; Mori, M.; Izumi, T. Purification and characterization of lysophospholipase D from rat brain (2006), Biochim. Biophys. Acta, 1761, 1410-1418.
[Morishige 2007] Morishige, J.; Touchika, K.; Tanaka, T.; Satouchi, K.; Fukuzawa, K.; Tokumura, A. Production of bioactive lysophosphatidic acid by lysophospholipase D in hen egg white (2007), Biochim. Biophys. Acta, 1771, 491-499.
[Ferry 2007] Ferry, G.; Giganti, A.; Coge, F.; Bertaux, F.; Thiam, K.; Boutin, J.A. Functional invalidation of the autotaxin gene by a single amino acid mutation in mouse is lethal (2007), FEBS Lett., 581, 3572-3578.
[Tanaka 2006] Tanaka, M.; Okudaira, S.; Kishi, Y.; Ohkawa, R.; Iseki, S.; Ota, M.; Noji, S.; Yatomi, Y.; Aoki, J.; Arai, H. Autotaxin stabilizes blood vessels and is required for embryonic vasculature by producing lysophosphatidic acid (2006), J. Biol. Chem., 281, 25822-25830.
[Giganti 2008] Giganti, A.; Rodriguez, M.; Fould, B.; Moulharat, N.; Coge, F.; Chomarat, P.; Galizzi, J.P.; Valet, P.; Saulnier-Blache, J.S.; Boutin, J.A.; Ferry, G. Murine and human autotaxin alpha, beta, gamma isoforms: Gene organization, tissue distribution and biochemical characterization (2008), J. Biol. Chem., 283, 7776-7789.
[Morris 2007] Morris, A.J.; Smyth, S.S. Measurement of autotaxin/lysophospholipase D activity (2007), Methods Enzymol., 434, 89-104.
[van Meeteren 2006] van Meeteren, L.A.; Ruurs, P.; Stortelers, C.; Bouwman, P.; van Rooijen, M.A.; Pradere, J.P.; Pettit, T.R.; Wakelam, M.J.; Saulnier-Blache, J.S.; Mummery, C.L.; Moolenaar, W.H.; Jonkers, J. Autotaxin, a secreted lysophospholipase D, is essential for blood vessel formation during development (2006), Mol. Cell. Biol., 26, 5015-5022.
[Haga 2008] Haga, A.; Hashimoto, K.; Tanaka, N.; Nakamura, K.T.; Deyashiki, Y. Scalable purification and characterization of the extracellular domain of human autotaxin from prokaryotic cells (2008), Protein Expr. Purif., 59, 9-17.
[van Meeteren 2008] van Meeteren, L.A.; Brinkmann, V.; Saulnier-Blache, J.S.; Lynch, K.R.; Moolenaar, W.H. Anticancer activity of FTY720: phosphorylated FTY720 inhibits autotaxin, a metastasis-enhancing and angiogenic lysophospholipase D (2008), Cancer Lett., 266, 203-208.
[Pamuklar 2009] Pamuklar, Z.; Federico, L.; Liu, S.; Umezu-Goto, M.; Dong, A.; Panchatcharam, M.; Fulerson, Z.; Berdyshev, E.; Natarajan, V.; Fang, X.; van Meeteren, L.A.; Moolenaar, W.H.; Mills, G.B.; Morris, A.J.; Smyth, S.S. Autotaxin/lysopholipase D and lysophosphatidic acid regulate murine hemostasis and thrombosis (2009), J. Biol. Chem., 284, 7385-7394.
[Tokumura 2009] Tokumura, A.; Kume, T.; Taira, S.; Yasuda, K.; Kanzaki, H. Altered activity of lysophospholipase D, which produces bioactive lysophosphatidic acid and choline, in serum from women with pathological pregnancy (2009), Mol. Hum. Reprod., 15, 301-310.
[Wakelam 2008] Wakelam, M.; Powner, D.; Pettitt, T. Determination of phospholipase D, lysophospholipase D and DG kinase signaling pathways in disease states by mass spectrometry (2008), Adv. Enzyme Regul., 48, 254-260.
[Li 2009] Li, S.; Zhang, J. Lipopolysaccharide induces autotaxin expression in human monocytic THP-1 cells (2009), Biochem. Biophys. Res. Commun., 378, 264-268.
[Hoeglund 2010a] Hoeglund, A.B.; Howard, A.L.; Wanjala, I.W.; Pham, T.C.; Parrill, A.L.; Baker, D.L. Characterization of non-lipid autotaxin inhibitors (2010), Bioorg. Med. Chem., 18, 769-776.
[Jansen 2009a] Jansen, S.; Andries, M.; Vekemans, K.; Vanbilloen, H.; Verbruggen, A.; Bollen, M. Rapid clearance of the circulating metastatic factor autotaxin by the scavenger receptors of liver sinusoidal endothelial cells (2009), Cancer Lett., 284, 216-221.
[Fotopoulou 2010] Fotopoulou, S.; Oikonomou, N.; Grigorieva, E.; Nikitopoulou, I.; Paparountas, T.; Thanassopoulou, A.; Zhao, Z.; Xu, Y.; Kontoyiannis, D.L.; Remboutsika, E.; Aidinis, V. ATX expression and LPA signalling are vital for the development of the nervous system (2010), Dev. Biol., 339, 451-464.
[Endo 2009] Endo, T.; Kano, K.; Motoki, R.; Hama, K.; Okudaira, S.; Ishida, M.; Ogiso, H.; Tanaka, M.; Matsuki, N.; Taguchi, R.; Kanai, M.; Shibasaki, M.; Arai, H.; Aoki, J. Lysophosphatidylmethanol is a pan lysophosphatidic acid receptor agonist and is produced by autotaxin in blood (2009), J. Biochem., 146, 283-293.
[Jansen 2009b] Jansen, S.; Andries, M.; Derua, R.; Waelkens, E.; Bollen, M. Domain interplay mediated by an essential disulfide linkage is critical for the activity and secretion of the metastasis-promoting enzyme autotaxin (2009), J. Biol. Chem., 284, 14296-14302.
[Hoeglund 2010b] Hoeglund, A.B.; Bostic, H.E.; Howard, A.L.; Wanjala, I.W.; Best, M.D.; Baker, D.L.; Parrill, A.L. Optimization of a pipemidic acid autotaxin inhibitor (2010), J. Med. Chem., 53, 1056-1066.
[Koh 2009] Koh, E.; Bandle, R.W.; Roberts, D.D.; Stracke, M.L.; Clair, T. Novel point mutations attenuate autotaxin activity (2009), Lipids Health Dis., 8, 4-4.
[Im 2010] Im, E.; Motiejunaite, R.; Aranda, J.; Park, E.Y.; Federico, L.; Kim, T.I.; Clair, T.; Stracke, M.L.; Smyth, S.; Kazlauskas, A. PLCgamma activation drives increased production of autotaxin in endothelial cells and LPA-dependent regression (2010), Mol. Cell. Biol., 30, 2401-2410.
[David 2010] David, M.; Wannecq, E.; Descotes, F.; Jansen, S.; Deux, B.; Ribeiro, J.; Serre, C.M.; Gres, S.; Bendriss-Vermare, N.; Bollen, M.; Saez, S.; Aoki, J.; Saulnier-Blache, J.S.; Clezardin, P.; Peyruchaud, O. Cancer cell expression of autotaxin controls bone metastasis formation in mouse through lysophosphatidic acid-dependent activation of osteoclasts (2010), PLoS ONE, 5, e9741.
[Albers 2010] Albers, H.M.; Dong, A.; van Meeteren, L.A.; Egan, D.A.; Sunkara, M.; van Tilburg, E.W.; Schuurman, K.; van Tellingen, O.; Morris, A.J.; Smyth, S.S.; Moolenaar, W.H.; Ovaa, H. Boronic acid-based inhibitor of autotaxin reveals rapid turnover of LPA in the circulation (2010), Proc. Natl. Acad. Sci. USA, 107, 7257-7262.
[Block 2010] Block, R.C.; Duff, R.; Lawrence, P.; Kakinami, L.; Brenna, J.T.; Shearer, G.C.; Meednu, N.; Mousa, S.; Friedman, A.; Harris, W.S.; Larson, M.; Georas, S. The effects of EPA, DHA, and aspirin ingestion on plasma lysophospholipids and autotaxin (2010), Prostaglandins Leukot. Essent. Fatty Acids, 82, 87-95.
[Inoue 2011] Inoue, K.; Tanaka, N.; Haga, A.; Yamasaki, K.; Umeda, T.; Kusakabe, Y.; Sakamoto, Y.; Nonaka, T.; Deyashiki, Y.; Nakamura, K.T. Crystallization and preliminary X-ray crystallographic analysis of human autotaxin (2011), Acta Crystallogr. Sect. F, 67, 450-453.
[Zhao 2011] Zhao, J.; He, D.; Berdyshev, E.; Zhong, M.; Salgia, R.; Morris, A.J.; Smyth, S.S.; Natarajan, V.; Zhao, Y. Autotaxin induces lung epithelial cell migration through lysoPLD activity-dependent and -independent pathways (2011), Biochem. J., 439, 45-55.
[Aoyama 2011] Aoyama, C.; Sugimoto, H.; Ando, H.; Yamashita, S.; Horibata, Y.; Sugimoto, S.; Satou, M. The heterotrimeric G protein subunits Galphaq and Gbeta1 have lysophospholipase D activity (2011), Biochem. J., 440, 241-250.
[Tsuboi 2011] Tsuboi, K.; Okamoto, Y.; Ikematsu, N.; Inoue, M.; Shimizu, Y.; Uyama, T.; Wang, J.; Deutsch, D.G.; Burns, M.P.; Ulloa, N.M.; Tokumura, A.; Ueda, N. Enzymatic formation of N-acylethanolamines from N-acylethanolamine plasmalogen through N-acylphosphatidylethanolamine-hydrolyzing phospholipase D-dependent and -independent pathways (2011), Biochim. Biophys. Acta, 1811, 565-577.
[Ueda 2010] Ueda, K.; Yoshihara, M.; Nakao, M.; Tanaka, T.; Sano, S.; Fukuzawa, K.; Tokumura, A. Evaluation of inhibitory actions of flavonols and related substances on lysophospholipase D activity of serum autotaxin by a convenient assay using a chromogenic substrate (2010), J. Agric. Food Chem., 58, 6053-6063.
[Saunders 2011] Saunders, L.P.; Cao, W.; Chang, W.C.; Albright, R.A.; Braddock, D.T.; De La Cruz, E.M. Kinetic analysis of autotaxin reveals substrate-specific catalytic pathways and a mechanism for lysophosphatidic acid distribution (2011), J. Biol. Chem., 286, 30130-30141.
[Hausmann 2011] Hausmann, J.; Kamtekar, S.; Christodoulou, E.; Day, J.E.; Wu, T.; Fulkerson, Z.; Albers, H.M.; van Meeteren, L.A.; Houben, A.J.; van Zeijl, L.; Jansen, S.; Andries, M.; Hall, T.; Pegg, L.E.; Benson, T.E.; Kasiem, M.; Harlos, K.; Kooi, C.W.; Smyth, S.S.; Ovaa, H.; Bollen, M.; Morris, A.J.; Moolenaar, W.H.; Perrakis, A. Structural basis of substrate discrimination and integrin binding by autotaxin (2011), Nat. Struct. Mol. Biol., 18, 198-204.
[Nishimasu 2011] Nishimasu, H.; Okudaira, S.; Hama, K.; Mihara, E.; Dohmae, N.; Inoue, A.; Ishitani, R.; Takagi, J.; Aoki, J.; Nureki, O. Crystal structure of autotaxin and insight into GPCR activation by lipid mediators (2011), Nat. Struct. Mol. Biol., 18, 205-212.
[Kawaguchi 2013] Kawaguchi, M.; Okabe, T.; Okudaira, S.; Nishimasu, H.; Ishitani, R.; Kojima, H.; Nureki, O.; Aoki, J.; Nagano, T. Screening and X-ray crystal structure-based optimization of autotaxin (ENPP2) inhibitors, using a newly developed fluorescence probe (2013), ACS Chem. Biol., 8, 1713-1721.
[Hausmann 2013] Hausmann, J.; Perrakis, A.; Moolenaar, W.H. Structure-function relationships of autotaxin, a secreted lysophospholipase D (2013), Adv. Biol. Regul., 53, 112-117.
[Ino 2012] Ino, M.; Shimizu, Y.; Tanaka, T.; Tokumura, A. Alterations of plasma levels of lysophosphatidic acid in response to fasting of rats (2012), Biol. Pharm. Bull., 35, 2059-2063.
[Wu 2014] Wu, T.; Kooi, C.V.; Shah, P.; Charnigo, R.; Huang, C.; Smyth, S.S.; Morris, A.J. Integrin-mediated cell surface recruitment of autotaxin promotes persistent directional cell migration (2014), FASEB J., 28, 861-870.
[Perrakis 2014] Perrakis, A.; Moolenaar, W.H. Autotaxin: structure-function and signaling (2014), J. Lipid Res., 55, 1010-1018.
[Tokumura 2012] Tokumura, A.; Taira, S.; Kikuchi, M.; Tsutsumi, T.; Shimizu, Y.; Watsky, M.A. Lysophospholipids and lysophospholipase D in rabbit aqueous humor following corneal injury (2012), Prostaglandins Other Lipid Mediat., 97, 83-89.
[Borchani 2013] Borchani, L.; Sassi, A.; Ben Gharsa, H.; Safra, I.; Shahbazzadeh, D.; Ben Lasfar, Z.; El Ayeb, M. The pathological effects of heminecrolysin, a dermonecrotic toxin from Hemiscorpius lepturus scorpion venom are mediated through its lysophospholipase D activity (2013), Toxicon, 68, 30-39.
[Tsuboi 2015] Tsuboi, K.; Okamoto, Y.; Rahman, I.A.; Uyama, T.; Inoue, T.; Tokumura, A.; Ueda, N. Glycerophosphodiesterase GDE4 as a novel lysophospholipase D a possible involvement in bioactive N-acylethanolamine biosynthesis (2015), Biochim. Biophys. Acta, 1851, 537-548 .
[Rahman 2016] Rahman, I.A.; Tsuboi, K.; Hussain, Z.; Yamashita, R.; Okamoto, Y.; Uyama, T.; Yamazaki, N.; Tanaka, T.; Tokumura, A.; Ueda, N. Calcium-dependent generation of N-acylethanolamines and lysophosphatidic acids by glycerophosphodiesterase GDE7 (2016), Biochim. Biophys. Acta, 1861, 1881-1892 .
[Kise 2019] Kise, R.; Okasato, R.; Kano, K.; Inoue, A.; Kawahara, A.; Aoki, J. Identification and biochemical characterization of a second zebrafish autotaxin gene (2019), J. Biochem., 165, 269-275 .
[Ohshima 2015] Ohshima, N.; Kudo, T.; Yamashita, Y.; Mariggio, S.; Araki, M.; Honda, A.; Nagano, T.; Isaji, C.; Kato, N.; Corda, D.; Izumi, T.; Yanaka, N. New members of the mammalian glycerophosphodiester phosphodiesterase family GDE4 and GDE7 produce lysophosphatidic acid by lysophospholipase D activity (2015), J. Biol. Chem., 290, 4260-4271 .